Pathway: IMP biosynthesis via de novo pathway
Organism: Clostridium acetobutylicum (strain ATCC 824 / DSM 792 / JCM 1419 / IAM 19013 / LMG 5710 / NBRC 13948 / NRRL B-527 / VKM B-1787 / 2291 / W)

Class: Purine metabolism

Sub-pathway: 5-amino-1-(5-phospho-D-ribosyl)imidazole from N(2)-formyl-N(1)-(5-phospho-D-ribosyl)glycinamide
Step 2 of 2: Phosphoribosylformylglycinamidine cyclo-ligase, gene purM (CA_C1393), UniProt Q97J93, EC 6.3.3.1
  2-formamido-N(1)-(5-O-phospho-beta-D-ribosyl)acetamidine + ATP = 5-amino-1-(5-phospho-beta-D-ribosyl)imidazole + ADP + phosphate + H(+) [RHEA:23032]
  Location: Cytoplasm
  Evidence for the pathway: by sequence model

Sub-pathway: 5-amino-1-(5-phospho-D-ribosyl)imidazole-4-carboxamide from 5-amino-1-(5-phospho-D-ribosyl)imidazole-4-carboxylate
Step 1 of 2: Phosphoribosylaminoimidazole-succinocarboxamide synthase, gene purC (CA_C1391), UniProt Q97J95, EC 6.3.2.6
  5-amino-1-(5-phospho-D-ribosyl)imidazole-4-carboxylate + L-aspartate + ATP = (2S)-2-[5-amino-1-(5-phospho-beta-D-ribosyl)imidazole-4-carboxamido]succinate + ADP + phosphate + 2 H(+) [RHEA:22628]
  Evidence for the pathway: by sequence model

Sub-pathway: 5-formamido-1-(5-phospho-D-ribosyl)imidazole-4-carboxamide from 5-amino-1-(5-phospho-D-ribosyl)imidazole-4-carboxamide (10-formyl THF route)
Step 1 of 1: Bifunctional purine biosynthesis protein PurH, gene purH (CA_C1395), UniProt Q97J91, EC 2.1.2.3, 3.5.4.10
  (6R)-10-formyltetrahydrofolate + 5-amino-1-(5-phospho-beta-D-ribosyl)imidazole-4-carboxamide = 5-formamido-1-(5-phospho-D-ribosyl)imidazole-4-carboxamide + (6S)-5,6,7,8-tetrahydrofolate [RHEA:22192]
  IMP + H2O = 5-formamido-1-(5-phospho-D-ribosyl)imidazole-4-carboxamide [RHEA:18445]
  Evidence for the pathway: by sequence model

Sub-pathway: IMP from 5-formamido-1-(5-phospho-D-ribosyl)imidazole-4-carboxamide
Step 1 of 1: Bifunctional purine biosynthesis protein PurH, gene purH (CA_C1395), UniProt Q97J91, EC 2.1.2.3, 3.5.4.10
  (6R)-10-formyltetrahydrofolate + 5-amino-1-(5-phospho-beta-D-ribosyl)imidazole-4-carboxamide = 5-formamido-1-(5-phospho-D-ribosyl)imidazole-4-carboxamide + (6S)-5,6,7,8-tetrahydrofolate [RHEA:22192]
  IMP + H2O = 5-formamido-1-(5-phospho-D-ribosyl)imidazole-4-carboxamide [RHEA:18445]
  Evidence for the pathway: by sequence model

Sub-pathway: N(1)-(5-phospho-D-ribosyl)glycinamide from 5-phospho-alpha-D-ribose 1-diphosphate
Step 2 of 2: Phosphoribosylamine--glycine ligase, gene purD (CA_C1396), UniProt Q97J90, EC 6.3.4.13
  5-phospho-beta-D-ribosylamine + glycine + ATP = N(1)-(5-phospho-beta-D-ribosyl)glycinamide + ADP + phosphate + H(+) [RHEA:17453]
  Cofactors: Mg(2+), Mn(2+)
  Evidence for the pathway: by sequence model
